Organism: Mus musculus
Source: MouseCyc (gene list; steps from MetaCyc)

Reaction steps:
1. a long-chain fatty acyl-CoA + 2 NADPH + 2 H+ => a long-chain fatty alcohol + coenzyme A + 2 NADP+ (EC 1.2.1.84)
2. a long-chain fatty acyl-CoA + a long-chain fatty alcohol => coenzyme A + a long-chain alcohol--long-chain acyl wax ester (EC 2.3.1.75)

Genes (2): Awat2, Awat1

Pathway name: wax esters biosynthesis I

Identifier: PWY-5884
Synonyms: jojoba wax biosynthesis; liquid seed wax biosynthesis
Pathway class: Fatty Acid and Lipid Biosynthesis
Expected taxonomic range: Simmondsia
References: PMID 15220349, 10712527, 8742713, 10712526

Summary (from the reference record of this pathway):
Seeds of the desert shrub jojoba (Simmondsia chinensis) contain an unique wax, composed of esters of long-chain fatty acids (18:1, 20:1, 22:1) and long-chain alcohols. It is unique among higher plants in that the seed stores lipids in the form of liquid wax [PMID 10712527].

The waxes are produced in developing embryos during seed formation. The commercial interest in cultivating this plant for industrial and pharmaceutical use of its wax has lead to the identification of the biosynthetic pathways and some genes have been cloned. Transgenic technology has enabled the engineering of these genes into other plants with promising results. Several U.S patents exists for the enzymes of this pathway, given their potential use in industry [PMID 8742713].

This pathway is carried forward by an alcohol-forming fatty acyl-CoA reductase (FAR) that is part of the integral membrane. This enzyme carries out the reduction of fatty acyl-CoA to a fatty alcohol by a four-electron transfer [PMID 10712526]. NADH or NADPH are used as cofactors, and the reaction proceeds through an aldehyde intermediate that is not released from the active site. These enzymes are distinct from other soluble FAR's that carry out the reduction in a two step electron transfer, the first yields an aldehyde and a second step is involved in the formation of an alcohol.

Jojoba wax synthase shares protein sequence identity with seven Arabidopsis genes, though none have been isolated yet. Co-expression of the enzyme complement of jojoba KCS, FAR and WS in transgenic Arabidopsis plants resulted in the production of large amounts of wax in the seeds [Lassner99]. Wax monoester production in mammals seems to be carried out by enzymes that do not resemble the plant wax synthases described in this pathway (based on the cloning and characterization of wax synthase from mouse preputial glands) [PMID 15220349].
